chromatin licensing and DNA replication factor 1
KEGG ortholog K10727
Symbol: CDT1

[Pathways]
  Cell cycle (map04110)

[Diseases]
  Meier-Gorlin syndrome (H01889)

[Functional classification]
  KEGG Orthology (KO) > Brite Hierarchies > Protein families: genetic information processing > DNA replication proteins
  KEGG Orthology (KO) > Brite Hierarchies > Protein families: genetic information processing > Chromosome and associated proteins
  DNA replication proteins > Eukaryotic type > DNA Replication Initiation Factors > pre-RC (pre-replication complex)
  Chromosome and associated proteins > Eukaryotic type > Centrosome formation proteins > Centrosome duplication proteins > Other centrosome duplication proteins

[Genes in model organisms]
  Homo sapiens (human): CDT1
  Mus musculus (house mouse): Cdt1
  Drosophila melanogaster (fruit fly): dup
  Caenorhabditis elegans (nematode): cdt-1
  Arabidopsis thaliana (thale cress): CDT1A, CDT1B
  Rattus norvegicus (rat): Cdt1
  Danio rerio (zebrafish): cdt1
  Schizosaccharomyces pombe (fission yeast): cdt1
  Oryza sativa japonica (Japanese rice): 4335111

[References]
  Wohlschlegel JA et al. Inhibition of eukaryotic DNA replication by geminin binding to Cdt1. Science 290:2309-12 (2000) doi:10.1126/science.290.5500.2309
  Yanow SK et al. Expression of Cdc18/Cdc6 and Cdt1 during G2 phase induces initiation of DNA replication. EMBO J 20:4648-56 (2001) doi:10.1093/emboj/20.17.4648
